dihydroneopterin phosphate phosphatase (3-hydroxy-3-methylglutaryl-CoA transporter, ?, UniProt Z0Z000)

Organism: not recorded

Reactions catalysed:
Dihydroneopterin phosphate + Water => 7,8-Dihydroneopterin + Phosphate

Function:
3-hydroxy-3-methylglutaryl-CoA transporter is a predicted transporter localized to the mitochondria inner membrane that is theorized to import 3-hydroxy-3-methylglutaryl-CoA into the mitochondrial matrix from the cytosol.